Text mining of the figure suggests these Homo sapiens genes: MSC, MICE, PAX7, PAX3, WNT5A, CTNNB1

Caption: MSCs in ectopic fat infiltration in skeletal muscle. (A) Skeletal muscle is the largest metabolic regulatory organ in the human body and is a major functional site for glucose uptake and fatty acid oxidation. (B) The differentiation pathway of skeletal muscle-derived MSCs is: most of them differentiate into myoblasts through the Pax3/Pax7 pathway; a small portion undergoes lipogenic differentiation and fibrogenic differentiation. (C) Obese and aged laboratory mice are prone to ectopic fat infiltration in skeletal muscle. Metabolic abnormalities in obese female mice can affect their foetuses, increasing the risk of metabolic diseases such as diabetes and obesity in adulthood. (D) When metabolic diseases occur, the differentiation of myogenic MSCs is pathologically shifted: there is a decrease in the amount of myogenic differentiation; there is an increase in the amount of lipogenic differentiation (mainly through the PPARy pathway); this phenomenon leads to a lipotoxic microenvironment in skeletal muscle. (E) The lipotoxic microenvironment in skeletal muscle, which is characterized by a pathological cascade of muscle growth inhibitor (Myostatin), pro-inflammatory factors, and adipokines (leptin/Leptin). These pathological factors establish a chronic low-grade inflammatory microenvironment in skeletal muscle through the activation of classical inflammatory pathways such as NF-κB, triggering myofibrillar protein catabolism, mitochondrial oxidative phosphorylation dysfunction, and ultimately leading to progressive degradation of skeletal muscle contractile function. (F) When MSCs are injected to treat metabolic diseases: (i) ectopic fat deposition rate decreases; the WNT5a/GSK3/β-catenin signaling axis balances the direction of MSCs differentiation through spectrum-specific regulation - not only inhibiting the activity of PPARγ (a key lipid-forming transcription factor) through phosphorylation, but also activating follicle suppressor expression; (ii) upregulation of MyoD myogenic factors to promote myogenic differentiation; and (iii) restoration of immune homeostatic balance
Paper: Restoration of skeletal muscle function via mesenchymal stem cells: mechanistic insights and therapeutic advances in myasthenia gravis. Xinyi Zhang, et al. Front Cell Dev Biol. 2025;13(NA). PMC12500711, F3
Pathway figure: MSCs in ectopic fat infiltration in skeletal muscle
